Type: protein
Organism: Homo sapiens

Curated causal relations that act on it:
- Ub:E2 (complex: E2 conjugating enzyme, Ubiquitin) up-regulates the activity of [this protein] by ubiquitination.
  Evidence (PMID 34199813; Homo sapiens): The ubiquitination process is mediated sequentially by three classes of enzymes consisting of a Ub-activating enzyme E1, a Ub-conjugating enzyme E2, and a Ub ligase E3. Ub is first activated by E1 in an adenosine 5′-triphosphate (ATP)-dependent manner t

Regulated entity: TRIM68
Identifier: Q6AZZ1
Protein name: E3 ubiquitin-protein ligase TRIM68